SEED subsystem: Anaerobic respiratory reductases

This subsystem includes a number of reductases which take part of terminal electron acceptors in anaerobic respiration. Several other and more general reductases (as ones related to nitrous compounds metabolism, or Sulfate reduction) are included in other SSs.